isovaleryl-CoA dehydrogenase
EC 1.3.8.4
Class: Oxidoreductases > Acting on the CH-CH group of donors > With a flavin as acceptor
Systematic name: 3-methylbutanoyl-CoA:electron-transfer flavoprotein oxidoreductase
Also called: isovaleryl-coenzyme A dehydrogenase; isovaleroyl-coenzyme A dehydrogenase; 3-methylbutanoyl-CoA:(acceptor) oxidoreductase

## Reaction
* isovaleryl-CoA + electron-transfer flavoprotein = 3-methylcrotonyl-CoA + reduced electron-transfer flavoprotein

## Reactions in KEGG
* 3-Methylbutanoyl-CoA + FAD <=> 3-Methylcrotonyl-CoA + FADH2 (R04095)
* 3-Methylbutanoyl-CoA + Electron-transferring flavoprotein <=> 3-Methylcrotonyl-CoA + Reduced electron-transferring flavoprotein (R04096)

## Substrates
* isovaleryl-CoA; electron-transfer flavoprotein

## Products
* 3-methylcrotonyl-CoA; reduced electron-transfer flavoprotein

## Pathways
* Valine, leucine and isoleucine degradation (map00280)
* Metabolic pathways (map01100)

## Comment
* Contains a tightly-bound FAD cofactor. Pentanoate can act as donor.

## Orthologs
* isovaleryl-CoA dehydrogenase (IVD, ivd, K00253): human IVD; Arabidopsis IVD

## History
* EC 1.3.8.4 created 1978 as EC 1.3.99.10, modified 1986, transferred 2012 to EC 1.3.8.4

## References
* BACHHAWAT BK et al. Enzymatic carboxylation of beta-hydroxyisovaleryl coenzyme A. J Biol Chem 219:539-50 (1956) PMID:13319276
* Ikeda Y and Tanaka K. Purification and characterization of isovaleryl coenzyme A dehydrogenase from rat liver mitochondria. J Biol Chem 258:1077-85 (1983) PMID:6401713
* Tanaka K et al. Isovaleric acidemia: a new genetic defect of leucine metabolism. Proc Natl Acad Sci U S A 56:236-42 (1966) PMID:5229850
